One subsystem of iSSON_1240, a genome-scale metabolic model of Shigella sonnei Ss046: 14 reactions and 13 genes.

1. D-serine dehydrogenase
   NADP+ + D-Serine <-> 2-Aminomalonate semialdehyde + H+ + NADPH  (cytosol)
   Genes: ydfG
   Rhea 30107, 30109; MetaNetX MNXR97797

2. L-serine dehydrogenase, EC 1.1.1.276
   NADP+ + L-Serine <-> 2-Aminomalonate semialdehyde + H+ + NADPH  (cytosol)
   Genes: ydfG
   Rhea 21596, 21599; KEGG R06126; MetaNetX MNXR101242

3. Glycerate kinase, EC 2.7.1.31, 2.7.1.165
   ATP + (R)-Glycerate -> D-Glycerate 2-phosphate + ADP + H+  (cytosol)
   Genes: yhaD
   Rhea 27380, 27378; KEGG R08572; MetaNetX MNXR100329

4. N-methyltryptophan oxidase, EC 1.5.3.2
   N-Methyltryptophan + H2O + O2 -> Formaldehyde + Hydrogen peroxide + L-Tryptophan  (cytosol)
   Genes: solA
   Rhea 28009, 28008; MetaNetX MNXR101761

5. Phosphoglycerate dehydrogenase, EC 1.1.1.95
   3-Phospho-D-glycerate + NAD+ -> 3-Phosphohydroxypyruvate + H+ + NADH  (cytosol)
   Genes: serA
   Rhea 12644, 12643; KEGG R01513; MetaNetX MNXR102527

6. Phosphoserine transaminase, EC 2.6.1.52
   3-Phosphohydroxypyruvate + L-Glutamate -> 2-Oxoglutarate + O-Phospho-L-serine  (cytosol)
   Genes: serC
   Rhea 14331, 14329; KEGG R04173; MetaNetX MNXR103225

7. Phosphoserine phosphatase (L-serine), EC 3.1.3.3
   H2O + O-Phospho-L-serine -> Phosphate + L-Serine  (cytosol)
   Genes: serB
   Rhea 21208, 21211; KEGG R00582; MetaNetX MNXR103260

8. Glycine hydroxymethyltransferase, reversible, EC 2.1.2.1
   L-Serine + 5,6,7,8-Tetrahydrofolate <-> Glycine + H2O + 5,10-Methylenetetrahydrofolate  (cytosol)
   Genes: glyA
   Rhea 15481, 15483; KEGG R00945; MetaNetX MNXR100142

9. Glycine C-acetyltransferase, EC 2.3.1.29, 2.3.1.37
   Acetyl-CoA + Glycine <-> L-2-Amino-3-oxobutanoate + CoA  (cytosol)
   Genes: kbl
   Rhea 20736, 20737; KEGG R00371; MetaNetX MNXR100313

10. L-serine deaminase, EC 4.3.1.15, 4.3.1.19, 4.3.1.17
   L-Serine -> Ammonium + Pyruvate  (cytosol)
   Genes: sdaB or sdaA
   Rhea 19170, 19169; KEGG R00220, R00223; MetaNetX MNXR104339

11. Phospho-L-serine phosphatase (periplasmic), EC 3.1.3.3
   H2O + O-Phospho-L-serine -> Phosphate + L-Serine  (periplasm)
   Genes: aphA
   Rhea 21208, 21211; KEGG R00582; MetaNetX MNXR103260

12. Sarcosine oxidase, EC 1.5.3.1
   H2O + O2 + Sarcosine -> Formaldehyde + Glycine + Hydrogen peroxide  (cytosol)
   Genes: solA
   Rhea 13315, 13314; KEGG R00610; MetaNetX MNXR104272

13. D-serine deaminase, EC 4.3.1.18
   D-Serine -> Ammonium + Pyruvate  (cytosol)
   Genes: dsdA
   Rhea 13980, 13979; KEGG R00221; MetaNetX MNXR104338

14. L-threonine dehydrogenase, EC 1.1.1.103
   NAD+ + L-Threonine -> L-2-Amino-3-oxobutanoate + H+ + NADH  (cytosol)
   Genes: tdh
   Rhea 13161, 13164; KEGG R01465; MetaNetX MNXR103402

Genes: ydfG, kbl, yhaD, glyA, solA, serA, serC, serB, aphA, dsdA, sdaB, sdaA, tdh

Subsystem: Glycine and Serine Metabolism